MAP3K7 (mitogen-activated protein kinase kinase kinase 7)
Mus musculus, Phospho.ELM

Substrates and sites (1):
- Map3k7 (mitogen-activated protein kinase kinase kinase 7): S192 IQTHMTNNKGSAAWMAPEVFE; PMID 10702308
